Signaling pathway of inflammatory gene expressions in obese adipose tissue and the strategy to prevent the obese-related pathologies by food components
Functional Food Targeting the Regulation of Obesity-Induced Inflammatory Responses and Pathologies. Shizuka Hirai, et al. Mediators Inflamm. 2010;2010:367838. PMC2876247, F2

Automatic matches of the figure's words to Homo sapiens gene names (unchecked): NFKB1, MAPK10, MAPK8, TLR4, MAPK9
